Four pathways for double-stranded break (DSB) repair.Nascent DSBs are first recognized by ATM and the MRN complex that initiate a series of DNA damage response events that aim at arresting cell cycle and recruiting DSB repair proteins
Balancing Self-Renewal against Genome Preservation in Stem Cells: How to Have the Cake and Eat It Too?. Robert Y.L. Tsai. Cell Mol Life Sci. ;73(9):1803-1823. PMC5040593, F3

Four pathways for double-stranded break (DSB) repair.Nascent DSBs are first recognized by ATM and the MRN complex that initiate a series of DNA damage response events that aim at arresting cell cycle and recruiting DSB repair proteins. The C-NHEJ pathway is triggered by direct binding of Ku70/80 protein to DSB ends, followed by the recruitment of DNA-PKcs, Artemis, DNA ligase 4, XRCC4, and XLF. For cells in the S and G2 phase, DSBs can undergo limited end resection, followed by an extended end resection that leads to primarily HR repair but sometimes SSA repair. HR repair requires a core factor, RAD51, and several cofactors, including RAD51 paralogues, BRCA2, and nucleostemin (NS). Alternatively, the exposed 3′ ends of DSBs may be directly ligated by an Alt-NHEJ mechanism that is initiated by PARP1 and followed through by WRN, DNA ligase 3/XRCC1, and DNA ligase1. See text for more abbreviations.

Candidate Homo sapiens genes, from OCR of the figure and alias matching: RIF1, BRCA1, PARP1, EXO1, PARP2, WRN, RAD52, BRCA2, XRCC1, XRCC4
